Organism: Homo sapiens

Regulation collected from pathway and interaction resources:
1. NOTCH1 (Neurogenic locus notch homolog protein 1) activates [this gene product] [BioGRID, CellCall, Cui2007, DIP, HINT, HPMR, HPRD, IntAct, Kirouac2010, Lit-BM-17, NetPath, Ramilowski2015, SPIKE, SignaLink3, Wang; PMID 11006133, 18660822, 23086448, 7697721, 21820430, 16713569, 17537801, 18495817, 22390640]
2. MIB1 (E3 ubiquitin-protein ligase MIB1) activates [this gene product] [HINT, KEGG-MEDICUS, Lit-BM-17, SIGNOR, SignaLink3; PMID 25747658, 20720151, 12530964, 18043734, 21071413, 23331499]
3. NEURL1 (E3 ubiquitin-protein ligase NEURL1) activates (majority of sources) or inhibits [this gene product] [BioGRID, KEGG-MEDICUS, SIGNOR, SignaLink3; PMID 37249336, 26276215, 15380241, 23331499]
4. NOTCH3 (Neurogenic locus notch homolog protein 3) acts on [this gene product] [CellCall, Cui2007, HINT, HPMR, HPRD, KEGG, Kirouac2010, NetPath, Ramilowski2015, SPIKE; PMID 11006133, 22487239, 12482954, 14714274]
5. MFNG (Beta-1,3-N-acetylglucosaminyltransferase manic fringe) inhibits (majority of sources) or activates [this gene product] [Cui2007, HPRD, SPIKE, SignaLink3, Wang; PMID 12036964, 15574878, 23331499]
6. NOTCH2 (Neurogenic locus notch homolog protein 2) acts on [this gene product] [CellCall, Cui2007, HINT, HPMR, HPRD, Kirouac2010, NetPath, Ramilowski2015, SPIKE; PMID 23965337, 10551863, 10958687]
7. RAB11A (Ras-related protein Rab-11A) activates [this gene product] [SignaLink3; PMID 16137758, 23331499]
8. CD46 (Membrane cofactor protein) acts on [this gene product] [CellChatDB, CellPhoneDB, IntAct; PMID 23086448]
9. LFNG (Beta-1,3-N-acetylglucosaminyltransferase lunatic fringe) inhibits [this gene product] [SIGNOR; PMID 15574878]
10. POFUT1 (GDP-fucose protein O-fucosyltransferase 1) activates [this gene product] [Cui2007, HPRD, Wang; PMID 12036964]
11. WNT1 (Proto-oncogene Wnt-1) activates [this gene product] [SPIKE; PMID 18495817]
12. Signalling regulators without a cited paper, each inhibits [this gene product]: DLL3, MFAP5, TFF1 [Wang]
13. Signalling regulators without a cited paper, each activates [this gene product]: MIB2, NEURL1B [KEGG-MEDICUS]; TP63 [Wang]
14. Signalling regulators without a cited paper, each acts on [this gene product]: NOTCH4 [CellCall, Kirouac2010, Ramilowski2015]
15. TP63 (Tumor protein 63) induces transcription of [this gene product] [ExTRI, HTRI, HTRIdb, NTNU.Curated, DoRothEA confidence D; PMID 11641404, 23837456, 23863842]
16. AR (Androgen receptor) regulates transcription of [this gene product] [HTRIdb; PMID 20610535]
17. KDM4C (Lysine-specific demethylase 4C) induces transcription of [this gene product] [TRRUST; PMID 23698634]
18. NFKB1 complex induces transcription of [this gene product] [ExTRI, GEREDB, TFactS; PMID 10329626]
19. NFKB1+NFKB2 complex induces transcription of [this gene product] [ExTRI, GEREDB, TFactS; PMID 10329626]
20. NFKB1+REL complex induces transcription of [this gene product] [ExTRI, GEREDB, TFactS; PMID 10329626]
21. NFKB1+RELA complex induces transcription of [this gene product] [ExTRI, GEREDB, TFactS; PMID 10329626]
22. NFKB1+RELB complex induces transcription of [this gene product] [ExTRI, GEREDB, TFactS; PMID 10329626]
23. NFKB2 complex induces transcription of [this gene product] [ExTRI, GEREDB, TFactS; PMID 10329626]
24. NFKB2+REL complex induces transcription of [this gene product] [ExTRI, GEREDB, TFactS; PMID 10329626]
25. NFKB2+RELA complex induces transcription of [this gene product] [ExTRI, GEREDB, TFactS; PMID 10329626]
26. NFKB2+RELB complex induces transcription of [this gene product] [ExTRI, GEREDB, TFactS; PMID 10329626]
27. PPARG (Peroxisome proliferator-activated receptor gamma) induces transcription of [this gene product] [ARACNe-GTEx, TRRUST, DoRothEA confidence D; PMID 20436223]
28. REL complex induces transcription of [this gene product] [ExTRI, GEREDB, TFactS; PMID 10329626]
29. RELA complex induces transcription of [this gene product] [ExTRI, GEREDB, TFactS; PMID 10329626]
30. RELA+RELB complex induces transcription of [this gene product] [ExTRI, GEREDB, TFactS; PMID 10329626]
31. RELB complex induces transcription of [this gene product] [ExTRI, GEREDB, TFactS; PMID 10329626]
32. REL+RELA complex induces transcription of [this gene product] [ExTRI, GEREDB, TFactS; PMID 10329626]
33. REL+RELB complex induces transcription of [this gene product] [ExTRI, GEREDB, TFactS; PMID 10329626]
34. RUNX3 (Runt-related transcription factor 3) represses transcription of [this gene product] [ExTRI, NTNU.Curated, TRRUST, DoRothEA confidence D; PMID 21637926]
35. SNAI2 (Zinc finger protein SNAI2) induces transcription of [this gene product] [ReMap, SIGNOR, TRRUST, DoRothEA confidence A; PMID 20509143]
36. SOX10 (Transcription factor SOX-10) induces transcription of [this gene product] [ExTRI, NTNU.Curated; PMID 19748502]
37. SOX2 (Transcription factor SOX-2) induces transcription of [this gene product] [IntAct, Pavlidis2021, ReMap, DoRothEA confidence B; PMID 21532573]
38. TP73 (Tumor protein p73) induces transcription of [this gene product] [ExTRI, NTNU.Curated; PMID 11641404]
39. Transcription factors without a cited paper, each induces transcription of [this gene product]: PGR [KEGG, KEGG-MEDICUS]
40. hsa-miR-34a targets the mRNA of [this gene product] [miR2Disease, miRTarBase, miRecords; PMID 19398721, 20351093, 24307639]
41. hsa-miR-124-3p targets the mRNA of [this gene product] [miRTarBase; PMID 22336710, 26612211]
42. hsa-miR-141-3p targets the mRNA of [this gene product] [miRecords; PMID 21224847]
43. hsa-miR-199a-5p targets the mRNA of [this gene product] [miRTarBase; PMID 23764775]
44. hsa-miR-199b-5p targets the mRNA of [this gene product] [miRTarBase; PMID 27957826]
45. hsa-miR-200c targets the mRNA of [this gene product] [miRecords; PMID 21224847]
46. hsa-miR-21 targets the mRNA of [this gene product] [miR2Disease, miRTarBase, miRecords; PMID 19398721]
47. hsa-miR-214 targets the mRNA of [this gene product] [miRTarBase; PMID 22336710]
48. hsa-miR-26a-5p targets the mRNA of [this gene product] [miRTarBase; PMID 27270422]
49. hsa-miR-34b-3p targets the mRNA of [this gene product] [miRTarBase; PMID 22113133]
50. hsa-miR-512-5p targets the mRNA of [this gene product] [miRTarBase; PMID 33795521]
51. hsa-miR-652-3p targets the mRNA of [this gene product] [ncRDeathDB; PMID 25145628]
52. hsa-miR-652-5p targets the mRNA of [this gene product] [ncRDeathDB; PMID 25145628]
53. Binding partners, no direction known: DVL1 [Cui2007, Wang]; E2F5 [Cui2007, Wang]; EPHB2 [KEGG]; FZD2 [Cui2007, Wang]; MAPK1 [KEGG]; PPP2CA [Cui2007, Wang]; SMAD3 [Cui2007, Wang]; THBS1 [HINT, HPRD; PMID 15258909, 18254948]; TMEM37 [KEGG]

Intercellular roles and location: adhesion, cell adhesion, cell surface, cell surface ligand, ecm, extracellular, intracellular, ligand, plasma membrane, plasma membrane transmembrane, transmembrane, transmembrane predicted
SIGNOR pathways: NOTCH Signaling
NetPath pathways: Notch
SignaLink pathways: Notch

Target: JAG1
Identifier: P78504
Protein name: Protein jagged-1